NIFK
Type: protein
Organism: Homo sapiens
Identifier: Q9BYG3
Protein name: MKI67 FHA domain-interacting nucleolar phosphoprotein

Curated causal relations that act on it:
- CDK1 (Cyclin-dependent kinase 1) up-regulates the activity of NIFK by phosphorylation at Thr238 (QGPTPVCtPTFLERR).
  Evidence (PMID 16244663; in vitro): The forkhead-associated (FHA) domain of human Ki67 interacts with the human nucleolar protein hNIFK, recognizing a 44-residue fragment, hNIFK226-269, phosphorylated at Thr234. Here we show that high-affinity binding requires sequential phosphorylation by two kinases, CDK1 and GSK3, yielding pThr238, pThr234 and pSer230. phosphorylation of Thr234 by GSK3 proceeds only after Thr238 is already phosphorylated by CDK1.
- GSK3A (Glycogen synthase kinase-3 alpha) up-regulates the activity of NIFK by phosphorylation at Thr234 (TVDSQGPtPVCTPTF).
  Evidence (PMID 16244663; in vitro): The forkhead-associated (FHA) domain of human Ki67 interacts with the human nucleolar protein hNIFK, recognizing a 44-residue fragment, hNIFK226-269, phosphorylated at Thr234. Here we show that high-affinity binding requires sequential phosphorylation by two kinases, CDK1 and GSK3, yielding pThr238, pThr234 and pSer230. phosphorylation of Thr234 by GSK3 proceeds only after Thr238 is already phosphorylated by CDK1.
- GSK3B (Glycogen synthase kinase-3 beta) up-regulates the activity of NIFK by phosphorylation at Thr234 (TVDSQGPtPVCTPTF).
  Evidence (PMID 16244663; in vitro): The forkhead-associated (FHA) domain of human Ki67 interacts with the human nucleolar protein hNIFK, recognizing a 44-residue fragment, hNIFK226-269, phosphorylated at Thr234. Here we show that high-affinity binding requires sequential phosphorylation by two kinases, CDK1 and GSK3, yielding pThr238, pThr234 and pSer230. phosphorylation of Thr234 by GSK3 proceeds only after Thr238 is already phosphorylated by CDK1.